1-Octanol
Homo sapiens, Comparative Toxicogenomics Database, MeSH D020003

1-Octanol results in increased activity of protein:
- CFTR (PMID 14967738)

1-Octanol results in increased activity of protein mutant form:
- CFTR (PMID 14967738)

1-Octanol results in increased expression of protein:
- TNF (PMID 29953848)

Interactions in context:
- ADH5 protein results in increased metabolism of 1-Octanol (PMID 19822198)
- Pentachlorophenol inhibits the reaction [ADH5 protein results in increased metabolism of 1-Octanol] (PMID 19822198)
- Glyburide inhibits the reaction [1-Octanol results in increased activity of CFTR protein] (PMID 14967738)
- N-(2-(4-bromocinnamylamino)ethyl)-5-isoquinolinesulfonamide inhibits the reaction [1-Octanol results in increased activity of CFTR protein] (PMID 14967738)
